A drug

## Properties
Formula: C4H7N3O
Exact mass: 113.0589
Mol weight: 113.12

## Efficacy
Diagnostic, Pharmaceutic aid (bulking agent)

This drug is Creatinine (NF).
KEGG drug D03600

## Comment
Bulking agent for freeze drying
Same as: C00791

## Cross-references
CAS: 60-27-5
PubChem: 17397710
ChEBI: 16737
LigandBox: D03600
J-GLOBAL: J1.397H
